Pathway figure: Oncogenic FGFR signaling in gastrointestinal stromal tumors (GISTs)
Paper: The Emerging Role of the FGF/FGFR Pathway in Gastrointestinal Stromal Tumor. Annalisa Astolfi, et al. Int J Mol Sci. 2020 May;21(9):3313. PMC7246647, F2
Possible Homo sapiens genes, matched automatically to the figure's text: FGF4, CTCF, ANO1

Caption: Mechanisms of oncogenic FGFR signaling in gastrointestinal stromal tumors (GISTs). FGFR signaling contributes to oncogenesis through several ligand-dependent and -independent mechanisms in GISTs, signaling through RAS/MAPK, PI3K/AKT, signal transducers and activator of transcription (STATs), phospholipase Cγ (PLCγ). (A) Activating mutations resulting in increased kinase activity in absence of ligand are present in quadruple WT GISTs. (B) Chromosomal translocations drive the fusion of parts of FGFR1 to other genes, thereby resulting in receptor hyperactivation in a ligand-independent manner. These events were identified in quadruple WT GISTs. (C) FGFRs can be stimulated by their ligands either in a paracrine fashion, through FGFs produced by stromal cells, or in an autocrine manner, when FGFs are produced directly from the tumor cells that also express FGFRs. In quadruple WT GISTs, FGF4 is overexpressed through genomic duplication of the FGF4 locus, while SDH-deficient GISTs overexpress FGF3/FGF4 by an epigenetic mechanism linked to hyper-methylation of the FGF4 insulator that disrupts CTCF binding, thus allowing the ANO1 super-enhancer to activate the FGF genes. In KIT-mutant GISTs, a role for autocrine or paracrine FGFR signaling has been proposed driving imatinib resistance.
